Decreased, Maturation Inducing Steroid Surge by Granulosa cells leads to Impaired, Oocyte maturation and ovulation
Key event relationship 2631, AOP-Wiki
Upstream event: Decreased, Maturation Inducing Steroid Surge by Granulosa cells
Downstream event: Impaired, Oocyte maturation and ovulation

Part of:
- Estrogen Receptor Alpha Agonism leads to Impaired Reproduction (AOP 445)